EC 3.4.21.118: kallikrein 8 (BRENDA) (part 1 of 3)

Boeckmann, B.; Bairoch, A.; Apweiler, R.; Blatter, M.C.; Estreicher, A.; Gasteiger, E.; Martin M.J.; Michoud, K.; O'Donovan, C.; Phan, I.; Pilbout, S.; Schneider, M. The SWISS-PROT protein knowledgebase and its supplement TrEMBL (2003), Nucleic Acids Res., 31, 365-370.
Organisms: Homo sapiens, Mus musculus, Rattus norvegicus
Protein: KLK8 (O60259) (KLK8 (O60259): precursor; KLK8 (O60259): TADG14; KLK8 (O60259): gene KLK8 or PRSS19 or NRPN) [Homo sapiens]; Klk1b8 (P07628), Klk8 (Q61955) (Klk1b8 (P07628): gene KLK8; Klk1b8 (P07628): glandular kallikrein K8 precursor; Klk8 (Q61955): neuropsin precursor; Klk8 (Q61955): gene KLK8 or PRSS19 or NRPN or BSP1) [Mus musculus]; Klk8 (O88780), Klk6 (P36374) (Klk8 (O88780): neuropsin precursor; Klk8 (O88780): gene KLK8 or PRSS19 or NRPN or BSP1; Klk6 (P36374): gene KLK8; Klk6 (P36374): prostatic glandular kallikrein 8 precursor) [Rattus norvegicus]
Names used: brain serine protease 1 [Rattus norvegicus]; GK-8 [Mus musculus]; NP [Mus musculus, Homo sapiens, Rattus norvegicus]; ovasin [Homo sapiens]; P1 kallikrein [Rattus norvegicus]; RGK-8 [Rattus norvegicus]; TADG14 [Homo sapiens]; tissue kallikrein [Rattus norvegicus]

Kishi, T.; Kato, M.; Shimizu, T.; Kato, K.; Matsumoto, K.; Yoshida, S.; Shiosaka, S.; Hakoshima, T. Crystallization and preliminary X-ray analysis of neuropsin, a serine protease expressed in the limbic system of mouse brain (1997), J. Struct. Biol., 118, 248-251.
Organisms: Mus musculus
Protein: Klk8 (Q61955)
Reaction and mechanism: cleavage of amide substrates following the basic amino acids Arg or Lys at the P1 position, with a preference for Arg over Lys (enzyme is a trypsin-type serine protease)
Natural substrates and products: polypeptide + H2O -> peptides (enzyme is implicated in various neurological processes including formation of memory)
Substrates and products: polypeptide + H2O -> peptides
Source tissue: brain; hippocampus; limbic system
Crystal structure: hanging drop vapor diffusion method, recombinant enzyme, protein solution: 24.5 mg/ml, 5 mM HEPES, pH 7.4, 100 mM NaCl, 4°C, precipitant with PEG, X-ray diffraction structure determination and analysis
Cloning: overexpression of proneuropsin in Spodoptera frugiperda insect cells via baculovirus infection
Purification: recombinant from SF9 insect cells
Application: pharmacology (enzyme is a drug target in the treatment of epilepsy)

Yoshida, S.; Taniguchi, M.; Hirata, A.; Shiosaka, S. Sequence analysis and expression of human neuropsin cDNA and gene (1998), Gene, 213, 9-16.
Organisms: Homo sapiens, Mus musculus
Protein: KLK8 (O60259) [Homo sapiens]; Klk8 (Q61955) [Mus musculus]
Natural substrates and products: polypeptide + H2O -> peptides [Mus musculus, Homo sapiens]
Source tissue: epidermis [Mus musculus]; gastrointestinal tract (epidermis, keratinocytes) [Mus musculus]; keratinocyte [Mus musculus]; keratinocyte (high expression level at active, growing stage) [Homo sapiens]; skin [Homo sapiens]; skin (epidermis) [Mus musculus]
Cloning: DNA sequence determination and analysis [Homo sapiens]

Shimizu, C.; Yoshida, S.; Shibata, M.; Kato, K.; Momota, Y.; Matsumoto, K.; Shiosaka, T.; Midorikawa, R.; Kamachi, T.; Kawabe, A.; Shiosaka, S. Characterization of recombinant and brain neuropsin, a plasticity-related serine protease (1998), J. Biol. Chem., 273, 11189-11196.
Organisms: Mus musculus
Protein: Klk8 (Q61955) (adult balb/c mice)
Reaction and mechanism: cleavage of amide substrates following the basic amino acids Arg or Lys at the P1 position, with a preference for Arg over Lys (enzyme is a trypsin-type serine protease)
Natural substrates and products: polypeptide + H2O -> peptides (enzyme has significant limbic effects by changing the extracellular matrix environment); polypeptide + H2O -> peptides (involvement in neural plasticity)
Substrates and products: acetyl-Pro-Phe-Arg-4-nitroanilide + H2O -> acetyl-Pro-Phe-Arg + 4-nitroaniline (low activity); acetyl-Pro-Phe-Arg-4-nitroanilide + H2O -> acetyl-Pro-Phe-Arg + 4-nitroaniline (recombinant, not native enzyme); D-Val-Leu-Arg-4-nitroanilide + H2O -> D-Val-Leu-Arg + 4-nitroaniline (native and recombinant enzyme); D-Val-Leu-Lys-4-nitroanilide + H2O -> D-Val-Leu-Lys + 4-nitroaniline (native and recombinant enzyme); Fibronectin + H2O -> ? (recombinant enzyme); recombinant enzyme is produced as inactive proform and needs to be processed by an endoprotease, e.g. protease-1, EC 3.4.21.50, or trypsin, EC 3.4.21.4, for activation by specific cleavage of the Lys32-Ile33 bond near the N-terminus; substrate specificty of native and recombinant enzyme; polypeptide + H2O -> peptides; tert-butyloxycarbonyl-Ala-Gly-Pro-Arg-4-methylcoumaryl-7-amide + H2O -> tert-butyloxycarbonyl-Ala-Gly-Pro-Arg + 7-amino-4-methylcoumarin (recombinant, not native, enzyme); tert-butyloxycarbonyl-Asp-Pro-Arg-4-methylcoumaryl-7-amide + H2O -> tert-butyloxycarbonyl-Asp-Pro-Arg + 7-amino-4-methylcoumarin (recombinant, not native, enzyme); tert-butyloxycarbonyl-Glu-Gly-Arg-4-methylcoumaryl-7-amide + H2O -> tert-butyloxycarbonyl-Glu-Gly-Arg + 7-amino-4-methylcoumarin (native and recombinant enzyme); tert-butyloxycarbonyl-Glu-Gly-Arg-4-methylcoumaryl-7-amide + H2O -> tert-butyloxycarbonyl-Glu-Gly-Arg + 7-amino-4-methylcoumarin (recombinant, not native, enzyme); tert-butyloxycarbonyl-Glu-Lys-Lys-4-methylcoumaryl-7-amide + H2O -> tert-butyloxycarbonyl-Glu-Lys-Lys + 7-amino-4-methylcoumarin (low activity); tert-butyloxycarbonyl-Glu-Lys-Lys-4-methylcoumaryl-7-amide + H2O -> tert-butyloxycarbonyl-Glu-Lys-Lys + 7-amino-4-methylcoumarin (recombinant and native enzyme); tert-butyloxycarbonyl-Leu-Arg-Arg-4-methylcoumaryl-7-amide + H2O -> tert-butyloxycarbonyl-Leu-Arg-Arg + 7-amino-4-methylcoumarin (low activity); tert-butyloxycarbonyl-Leu-Arg-Arg-4-methylcoumaryl-7-amide + H2O -> tert-butyloxycarbonyl-Leu-Arg-Arg + 7-amino-4-methylcoumarin (recombinant, not native, enzyme); tert-butyloxycarbonyl-Leu-Thr-Arg-4-methylcoumaryl-7-amide + H2O -> tert-butyloxycarbonyl-Leu-Thr-Arg + 7-amino-4-methylcoumarin (low activity); tert-butyloxycarbonyl-Leu-Thr-Arg-4-methylcoumaryl-7-amide + H2O -> tert-butyloxycarbonyl-Leu-Thr-Arg + 7-amino-4-methylcoumarin (recombinant, not native, enzyme); tert-butyloxycarbonyl-Phe-Ser-Arg-4-methylcoumaryl-7-amide + H2O -> tert-butyloxycarbonyl-Phe-Ser-Arg + 7-amino-4-methylcoumarin (native and recombinant enzyme); tert-butyloxycarbonyl-pyroglutamyl-Gly-Arg-4-methylcoumaryl-7-amide + H2O -> tert-butyloxycarbonyl-pyroglutamyl-Gly-Arg + 7-amino-4-methylcoumarin (recombinant and native enzyme); tert-butyloxycarbonyl-Val-Pro-Arg-4-methylcoumaryl-7-amide + H2O -> tert-butyloxycarbonyl-Val-Pro-Arg + 7-amino-4-methylcoumarin (best substrate); tert-butyloxycarbonyl-Val-Pro-Arg-4-methylcoumaryl-7-amide + H2O -> tert-butyloxycarbonyl-Val-Pro-Arg + 7-amino-4-methylcoumarin (native and recombinant enzyme)
Inhibitors (-): (4-amidinohenyl)methanesulfonyl 1-fluoride (61% inhibition at 1 mM); antipain (95% inhibition at 0.1 mM); Aprotinin (65% inhibition at 0.1 mM); benzamidine (56% inhibition at 1 mM); chymostatin (80% inhibition at 0.1 mM); diisopropylfluorophosphate (16% inhibition at 0.1 mM); human alpha1-antichymotrypsin (weak, 16% inhibition at 2 mM); human alpha1-antitrypsin (weak, 20% inhibition at 10 mM); leupeptin (complete inhibition at 0.1 mM); enzyme is strongly inhibited by low molecular weight protease inhibitors that bind to His and Ser residues in the active center of serine proteases; no or very slight inhibition by pepstatin A, trypsin inhibitor, Ca2+, Mg2+, and metal chelators; trans-epoxysuccinyl-L-leucylamido(4-guanidinobutane) (i.e. E-64, 15% inhibition at 0.1 mM)
KM: 0.23 mM for D-Val-Leu-Arg-4-nitroanilide (recombinant enzyme, pH 8.0, 37°C); 0.27 mM for tert-butyloxycarbonyl-Val-Pro-Arg-4-methylcoumaryl-7-amide (recombinant enzyme, pH 8.0, 37°C); 0.28 mM for D-Val-Leu-Arg-4-nitroanilide (native enzyme, pH 8.0, 37°C); 0.3 mM for tert-butyloxycarbonyl-Val-Pro-Arg-4-methylcoumaryl-7-amide (native enzyme, pH 8.0, 37°C); 0.34 mM for tert-butyloxycarbonyl-Asp-Pro-Arg-4-methylcoumaryl-7-amide (recombinant enzyme, pH 8.0, 37°C); 0.5 mM for tert-butyloxycarbonyl-Phe-Ser-Arg-4-methylcoumaryl-7-amide (recombinant enzyme, pH 8.0, 37°C); 0.54 mM for tert-butyloxycarbonyl-Phe-Ser-Arg-4-methylcoumaryl-7-amide (native enzyme, pH 8.0, 37°C)
Specific activity: 1.23 µmol/min/mg (purified native enzyme, substrate tert-butyloxycarbonyl-Val-Pro-Arg-4-methylcoumaryl-7-amide); 6.26 µmol/min/mg (purified recombinant enzyme, substrate tert-butyloxycarbonyl-Val-Pro-Arg-4-methylcoumaryl-7-amide)
Source tissue: brain; hippocampus
Post-translational modification: proteolytic modification (recombinant enzyme is produced as inactive proform and needs to be processed by an endoprotease, e.g. protease-1, EC 3.4.21.50, or trypsin, EC 3.4.21.4, for activation by specific cleavage of the Lys32-Ile33 bond near the N-terminus)
Subunits: monomer (1 * 26000, non-reducing SDS-PAGE); monomer (1 * 32000, reducing SDS-PAGE)
Molecular weight: 26000 Da (1 * 26000, non-reducing SDS-PAGE); 26600 Da (recombinant enzyme, MALDI-TOF MS); 29000 Da (recombinant enzyme, gel filtration); 32000 Da (1 * 32000, reducing SDS-PAGE)
pH optimum: 8 (recombinant enzyme)
Temperature optimum: 37 °C (assay at)
Cloning: overexpression of proneuropsin in Spodoptera frugiperda insect cells via baculovirus infection
Purification: 1100fold from brain; recombinant from SF21 insect cells

Underwood, L.J.; Tanimoto, H.; Wang, Y.; Shigemasa, K.; Parmley, T.H.; O'Brien, T.J. Cloning of tumor-associated differentially expressed gene-14, a novel serine protease overexpressed by ovarian carcinoma (1999), Cancer Res., 59, 4435-4439.
Organisms: Homo sapiens
Protein: KLK8 (O60259) (TADG14)
Reaction and mechanism: cleavage of amide substrates following the basic amino acids Arg or Lys at the P1 position, with a preference for Arg over Lys (enzyme is a trypsin-type serine protease)
Natural substrates and products: polypeptide + H2O -> peptides
Source tissue: ovarian carcinoma cell (enzyme is overexpressed by 40-100%, overview); ovarian carcinoma cell (serous, mucinous, endometrioid, and clear cell); ovary
Subunits: x * 30000, SDS-PAGE
Molecular weight: 30000 Da (x * 30000, SDS-PAGE)
Cloning: DNA sequence determination and analysis
Application: medicine (TAGD14 may be a useful molecular target for therapy or a diagnostic tool as tumor marker due to its overexpression in ovarian carcinoma)
Names used: TADG14 (i.e. tumor-associated differentially expressed gene-14)

Kishi, T.; Kato, M.; Shimizu, T.; Kato, K.; Matsumoto, K.; Yoshida, S.; Shiosaka, S.; Hakoshima, T. Crystal structure of neuropsin, a hippocampal protease involved in kindling epileptogenesis (1999), J. Biol. Chem., 274, 4220-4224.
Organisms: Mus musculus
Protein: Klk8 (Q61955) (Protein data bank: 1NPM, for crystal structure)
Reaction and mechanism: cleavage of amide substrates following the basic amino acids Arg or Lys at the P1 position, with a preference for Arg over Lys (enzyme is a trypsin-type serine protease); cleavage of amide substrates following the basic amino acids Arg or Lys at the P1 position, with a preference for Arg over Lys (substrate binding site structure defining the specificity for Arg and Lys in the S1 pocket); cleavage of amide substrates following the basic amino acids Arg or Lys at the P1 position, with a preference for Arg over Lys (the ordered kallikrein loop projects proline towards the active site to restrict smaller residues or proline at the P2 position of substrates)
Natural substrates and products: polypeptide + H2O -> peptides
Source tissue: brain; hippocampus
Post-translational modification: glycoprotein (enzyme has a putative N-glycoslyation site at Asn95 of the kallikrein loop)
Crystal structure: hanging drop vapor diffusion method, recombinant enzyme, protein solution: 24.5 mg/ml, 5 mM HEPES, pH 7.4, 100 mM NaCl, 4°C, precipitant with PEG, X-ray diffraction structure determination and analysis
Cloning: overexpression of proneuropsin in Spodoptera frugiperda insect cells via baculovirus infection
Purification: recombinant from SF9 insect cells

Tani, N.; Matsumoto, K.; Ota, I.; Yoshida, S.; Takada, Y.; Shiosaka, S.; Matsuura, N. Effects of fibronectin cleaved by neuropsin on cell adhesion and migration (2001), Neurosci. Res., 39, 247-251.
Organisms: Mus musculus
Protein: Klk8 (Q61955)
Reaction and mechanism: cleavage of amide substrates following the basic amino acids Arg or Lys at the P1 position, with a preference for Arg over Lys (enzyme is a trypsin-type serine protease)
Natural substrates and products: Fibronectin + H2O -> ? (affects cell adhesion or cell migration by modulating the content and/or chemical characteristics of fibronectin in the extracellular matrix); polypeptide + H2O -> peptides
Substrates and products: Fibronectin + H2O -> ? (recombinant enzyme)
Localisation: extracellular (secreted)
Source tissue: hippocampus

Kato, K.; Kishi, T.; Kamachi, T.; Akisada, M.; Oka, T.; Midorikawa, R.; Takio, K.; Dohmae, N.; Bird, P.I.; Sun, J.; Scott, F.; Miyake, Y.; Yamamoto, K.; Machida, A.; Tanaka, T.; Matsumoto, K.; Shibata, M.; Shiosaka, S. Serine proteinase inhibitor 3 and murinoglobulin I are potent inhibitors of neuropsin in adult mouse brain (2001), J. Biol. Chem., 276, 14562-14571.
Organisms: Mus musculus
Protein: Klk8 (Q61955)
Natural substrates and products: polypeptide + H2O -> peptides (involvement in neural plasticity)
Substrates and products: polypeptide + H2O -> peptides; tert-butyloxycarbonyl-Val-Pro-Arg-4-methylcoumaryl-7-amide + H2O -> tert-butyloxycarbonyl-Val-Pro-Arg + 7-amino-4-methylcoumarin
Inhibitors (-): murinoglobulin I (24% inhibition at enzyme-inhibitor ratio of 1:2; formation of a SDS-stable complex; i.e. MUG I); serine protease inhibitor-3 (formation of a SDS-stable complex, bimolecular kinetics; from pyramidal neurons; slowly and tightly binding inhibitor)
Ki: 0.0008 mM for serine protease inhibitor-3 (complex formation, pH 7.4, 37°C)
Source tissue: brain (expressed in the forebrain limbic area of adult brain); neuron (in the hippocampal CA1-CA3 subfields)
Post-translational modification: glycoprotein (enzyme contains N-glycosylation sites)
pH optimum: 7.4 (assay at)
Temperature optimum: 37 °C (assay at)
Cloning: overexpression of proneuropsin in Spodoptera frugiperda insect cells via baculovirus infection
Purification: recombinant from SF21 insect cells
Names used: NP

Oka, T.; Hakoshima, T.; Itakura, M.; Yamamori, S.; Takahashi, M.; Hashimoto, Y.; Shiosaka, S.; Kato, K. Role of loop structures of neuropsin in the activity of serine protease and regulated secretion (2002), J. Biol. Chem., 277, 14724-14730.
Organisms: Mus musculus
Protein: Klk8 (Q61955)
Natural substrates and products: polypeptide + H2O -> peptides
Substrates and products: recombinant enzyme is produced as inactive proform and needs to be processed by an endoprotease, e.g. protease-1, EC 3.4.21.50, or trypsin, EC 3.4.21.4, for activation by specific cleavage of the Lys32-Ile33 bond near the N-terminus; loop C and the N-linked oligosaccharide chain on the kallikrein loop affect the catalytic efficiency and P2 specificity, respectively; disulfide bonds SS1 in loop E, Gly142-Leu155, and SS6 in loop G, Ser185-Gly197, are essential for catalytic activity; Pro-Phe-Arg-4-methylcoumaryl-7-amide -> Pro-Phe-Arg + 7-amino-4-methylcoumarin (recombinant wild-type and mutants); tert-butyloxycarbonyl-Asp(benzyloxy)-Pro-Arg-4-methylcoumaryl-7-amide + H2O -> tert-butyloxycarbonyl-Asp(benzyloxy)-Pro-Arg + 7-amino-4-methylcoumarin (wild-type and mutants); tert-butyloxycarbonyl-Phe-Ser-Arg-4-methylcoumaryl-7-amide + H2O -> tert-butyloxycarbonyl-Phe-Ser-Arg + 7-amino-4-methylcoumarin (recombinant wild-type and mutants); tert-butyloxycarbonyl-Val-Pro-Arg-4-methylcoumaryl-7-amide + H2O -> tert-butyloxycarbonyl-Val-Pro-Arg + 7-amino-4-methylcoumarin (best substrate); tert-butyloxycarbonyl-Val-Pro-Arg-4-methylcoumaryl-7-amide + H2O -> tert-butyloxycarbonyl-Val-Pro-Arg + 7-amino-4-methylcoumarin (recombinant wild-type and mutants)
KM: 0.22 mM for tert-butyloxycarbonyl-Phe-Ser-Arg-4-methylcoumaryl-7-amide (recombinant wild-type enzyme, pH 8.0, 25°C); 0.28 mM for tert-butyloxycarbonyl-Val-Pro-Arg-4-methylcoumaryl-7-amide (recombinant wild-type enzyme, pH 8.0, 25°C); 0.32 mM for tert-butyloxycarbonyl-Asp(benzyloxy)-Pro-Arg-4-methylcoumaryl-7-amide (recombinant wild-type enzyme, pH 8.0, 25°C); 8.36 mM for Pro-Phe-Arg-4-methylcoumaryl-7-amide (recombinant wild-type enzyme, pH 8.0, 25°C)
kcat: 31.3 s-1 for tert-butyloxycarbonyl-Asp(benzyloxy)-Pro-Arg-4-methylcoumaryl-7-amide (recombinant wild-type enzyme, pH 8.0, 25°C); 34.8 s-1 for tert-butyloxycarbonyl-Phe-Ser-Arg-4-methylcoumaryl-7-amide (recombinant wild-type enzyme, pH 8.0, 25°C); 100 s-1 for tert-butyloxycarbonyl-Val-Pro-Arg-4-methylcoumaryl-7-amide (recombinant wild-type enzyme, pH 8.0, 25°C); 193 s-1 for Pro-Phe-Arg-4-methylcoumaryl-7-amide (recombinant wild-type enzyme, pH 8.0, 25°C)
Localisation: extracellular (secreted); extracellular (disruption of loop C and the kallikrein loop enhances the regulated secretion, no loop disruption does lead to inhibition of secretion)
Source tissue: brain
Post-translational modification: glycoprotein (N-glycosylated at the kallikrein loop, residues His91-Ile103, oligosacchride chain is essential for activity); proteolytic modification (recombinant enzyme is produced as inactive proform and needs to be processed by an endoprotease, e.g. protease-1, EC 3.4.21.50, or trypsin, EC 3.4.21.4, for activation by specific cleavage of the Lys32-Ile33 bond near the N-terminus)
Variants: C108S (oligonucleotide-directed mutagenesis, reduced Km, increased kcat, increased activity with substrate tert-butyloxycarbonyl-Val-Pro-Arg-4-methylcoumaryl-7-amide); C145S (oligonucleotide-directed mutagenesis of disulfide bond SS3, reduced Km and kcat, increased activity with substrate tert-butyloxycarbonyl-Val-Pro-Arg-4-methylcoumaryl-7-amide); C208S (oligonucleotide-directed mutagenesis of disulfide bond SS6, highly reduced Km and reduced kcat, increased activity with substrate tert-butyloxycarbonyl-Val-Pro-Arg-4-methylcoumaryl-7-amide); C233S (oligonucleotide-directed mutagenesis, highly reduced Km and slightly reduced kcat, reduced activity with substrate tert-butyloxycarbonyl-Val-Pro-Arg-4-methylcoumaryl-7-amide); C246S (oligonucleotide-directed mutagenesis, reduced Km and kcat, decreased activity with substrate tert-butyloxycarbonyl-Val-Pro-Arg-4-methylcoumaryl-7-amide); C39S (oligonucleotide-directed mutagenesis of disulfide bond SS1, increased Km, reduced kcat, reduced activity with substrate tert-butyloxycarbonyl-Val-Pro-Arg-4-methylcoumaryl-7-amide); C7S (oligonucleotide-directed mutagenesis, reduced Km and kcat, slightly decreased activity with substrate tert-butyloxycarbonyl-Val-Pro-Arg-4-methylcoumaryl-7-amide); D206V (oligonucleotide-directed mutagenesis, reduced Km and highly reduced kcat, decreased activity with substrate tert-butyloxycarbonyl-Val-Pro-Arg-7-amino-4-methylcoumarin); additional deletion N113-E115 in mutant N110S: decreased kcat and Km, increased activity with substrate tert-butyloxycarbonyl-Val-Pro-Arg-4-methylcoumaryl-7-amide; N110A (oligonucleotide-directed mutagenesis, reduced Km and kcat, slightly increased activity with substrate tert-butyloxycarbonyl-Val-Pro-Arg-4-methylcoumaryl-7-amide)
Subunits: determination of loop structure and organization
pH optimum: 8 (assay at)
Temperature optimum: 25 °C (assay at)
Cloning: expression and secretion of wild-type and mutants from Neuro2a cells

Matsumoto-Miyai, K.; Kitagawa, R.; Ninomiya, A.; Momota, Y.; Yoshida, S.; Shiosaka, S. Decidualization induces the expression and activation of an extracellular protease neuropsin in mouse uterus (2002), Biol. Reprod., 67, 1414-1418.
Organisms: Mus musculus
Protein: Klk8 (Q61955)
Reaction and mechanism: cleavage of amide substrates following the basic amino acids Arg or Lys at the P1 position, with a preference for Arg over Lys (enzyme is a trypsin-type serine protease)
Natural substrates and products: polypeptide + H2O -> peptides
Substrates and products: tert-butyloxycarbonyl-Val-Pro-Arg-4-methylcoumaryl-7-amide + H2O -> tert-butyloxycarbonyl-Val-Pro-Arg + 7-amino-4-methylcoumarin
Activators (+): enzyme is induced and activated by uterine decidualization
Localisation: extracellular (secreted)
Source tissue: uterus (low activity in nonpregnant uteri, increased activity in pregnant uteri, highest at midgestational period)
pH optimum: 7.4 (assay at)
Temperature optimum: 37 °C (assay at)
Application: biotechnology (enzyme might contribute to the remodeling of extracellular components after decidualization)

El Moujahed, A.; Gutman, N.; Brillard, M.; Gauthier, F. Substrate specificity of two kallikrein family gene products isolated from the rat submandibular gland (1990), FEBS Lett., 265, 137-140.
Organisms: Rattus norvegicus
Protein: gene KLK8
Reaction and mechanism: cleavage of amide substrates following the basic amino acids Arg or Lys at the P1 position, with a preference for Arg over Lys (kallikrein k8 exhibit a marked preference for cleavage downstream of Arg residues)
Natural substrates and products: polypeptide + H2O -> peptides
Substrates and products: benzoyl-Phe-Val-Arg-4-methylcoumarin 7-amide + H2O -> benzoyl-Phe-Val-Arg + 7-amino-4-methylcoumarin; benzyloxycarbonyl-Phe-Arg-4-methylcoumarin 7-amide + H2O -> benzyloxycarbonyl-Phe-Arg + 7-amino-4-methylcoumarin; kallikrein k8 exhibits a marked preference for cleavage downstream of Arg residues; no activity with tert-butyloxycarbonyl-Leu-Gly-Arg-4-methylcoumarin 7-amide; Pro-Phe-Arg-4-methylcoumaryl-7-amide -> Pro-Phe-Arg + 7-amino-4-methylcoumarin; tert-butyloxycarbonyl-Phe-Ser-Arg-4-methylcoumaryl-7-amide + H2O -> tert-butyloxycarbonyl-Phe-Ser-Arg + 7-amino-4-methylcoumarin (no activity); tert-butyloxycarbonyl-Val-Pro-Arg-4-methylcoumaryl-7-amide + H2O -> tert-butyloxycarbonyl-Val-Pro-Arg + 7-amino-4-methylcoumarin
Inhibitors (-): no inhibition by soybean trypsin inhibitor
Source tissue: submaxillary gland
Subunits: x * 10000 + x * 18000, SDS-PAGE
Molecular weight: 10000 Da (x * 10000 + x * 18000, SDS-PAGE); 18000 Da (x * 10000 + x * 18000, SDS-PAGE)

Yousef, G.M.; Diamandis, E.P. The new human tissue kallikrein gene family: structure, function, and association to disease (2001), Endocr. Rev., 22, 184-204.
Organisms: Homo sapiens
Protein: KLK8 (O60259) (gene KLK8)
Reaction and mechanism: cleavage of amide substrates following the basic amino acids Arg or Lys at the P1 position, with a preference for Arg over Lys (substrate binding pocket contains an Asp residue)
Natural substrates and products: enzyme might be involved in ovarian cancer, brain damage and kindling epilepsy; polypeptide + H2O -> peptides
Source tissue: central nervous system (high expression level); ovarian carcinoma cell (overexpression); ovary (high expression level); skin (high expression level)
Cloning: gene KLK6, genetic organization and structure of the kallikrein gene family, clustered on chromosome 19q13.3-q13.4; gene KLK8, genetic organization and structure of the kallikrein gene family, clustered on chromosome 19q13.3-q13.4
Names used: ovasin; TADG14

Chen, Z.L.; Yoshida, S.; Kato, K.; Momota, Y.; Suzuki, J.; Tanaka, T.; Ito, J.; Nishino, H.; Aimoto, S.; Kiyama, H.; Shiosaka, S. Expression and activity-dependent changes of a novel limbic-serine protease gene in the hippocampus (1995), J. Neurosci., 15, 5088-5097.
Organisms: Mus musculus
Protein: Klk8 (Q61955)
Molecular weight: 28520 precursor, calculated from sequence of cDNA

Kishi, T.; Cloutier, S.M.; Kuendig, C.; Deperthes, D.; Diamandis, E.P. Activation and enzymatic characterization of recombinant human kallikrein 8 (2006), Biol. Chem., 387, 723-731.
Organisms: Homo sapiens
Protein: KLK8 (O60259) (recombinant enzyme)
Substrates and products: benzyloxycarbonyl-Gly-Gly-L-Arg-7-amido-4-methylcoumarin + H2O -> benzyloxycarbonyl-Gly-Gly-L-Arg + 7-amino-4-methylcoumarin (ratio kcat/KM-value is 1000 M/s); benzyloxycarbonyl-L-Phe-L-Arg-7-amido-4-methylcoumarin + H2O -> benzyloxycarbonyl-L-Phe-L-Arg + 7-amino-4-methylcoumarin (ratio kcat/KM-value is 1000 M/s); enzyme shows trypsin-like specificity. Synthetic substrates containing either Arg or Lys at P1 positions are cleaved; t-butyloxycarbonyl-L-Val-L-Pro-L-Arg-7-amido-4-methylcoumarin + H2O -> t-butyloxycarbonyl-L-Val-L-Pro-L-Arg + 7-amino-4-methylcoumarin (ratio kcat/KM-value is 21000 M/s); tosyl-Gly-L-Pro-L-Lys-7-amido-4-methylcoumarin + H2O -> tosyl-Gly-L-Pro-L-Lys + 7-amino-4-methylcoumarin (ratio kcat/KM-value is 670 M/s)
Metals and ions: Ca2+ (4fold stimulation); K+ (1.7fold stimulation); Mg2+ (3foldstimulation)
Inhibitors (-): antipain (50% inhibition at 0.00046 mM); chymostatin (50% inhibition at 0.008 mM); leupeptin (50% inhibition at 0.066 mM); Ni2+ (50% inhibition at 0.011 mM); Zn2+ (50% inhibition at 0.0033 mM)
Post-translational modification: proteolytic modification (pro-enzyme may be activiated by lysyl-endopeptidase by cleavage of a 9 amino acid propeptide)
pH optimum: 8.5
pH range: 5.5 (no detectable activity below); 7.4-10 (more than 50% of maximum activity within this range)

Borgono, C.A.; Kishi, T.; Scorilas, A.; Harbeck, N.; Dorn, J.; Schmalfeldt, B.; Schmitt, M.; Diamandis, E.P. Human kallikrein 8 protein is a favorable prognostic marker in ovarian cancer (2006), Clin. Cancer Res., 12, 1487-1493.
Organisms: Homo sapiens
Protein: patients with ovarian cancer
Source tissue: epithelium (epithelial ovarian tumor); ovary cancer cell (epithelial ovarian tumor)
Application: medicine (patients with ovarian cancer, women with enzyme-positive tumors most often have lower-grade tumors, no residual tumor after surgery, optimal debulking success, and significantly longer progression-free survival and overall survival. Use of enzyme as independent marker of favorable prognsis in ovarian cancer)

Rajapakse, S.; Ogiwara, K.; Takano, N.; Moriyama, A.; Takahashi, T. Biochemical characterization of human kallikrein 8 and its possible involvement in the degradation of extracellular matrix proteins (2005), FEBS Lett., 579, 6879-6884.
Organisms: Homo sapiens
Protein: KLK8 (O60259) (active recombinant enzyme)
Natural substrates and products: enzyme may be impicated in extracellular matrix protein degradation in the area surrounding enzyme producing cells
Substrates and products: benzyloxycarbonyl-L-Val-L-Val-L-Arg-7-amido-4-methylcoumarin + H2O -> benzyloxycarbonyl-L-Val-L-Val-L-Arg + 7-amino-4-methylcoumarin; casein + H2O -> ?; collagen type IV + H2O -> ?; Fibrinogen + H2O -> ?; Fibronectin + H2O -> ?; Gelatin + H2O -> ?; high-molecular weight kininogen + H2O -> ?; L-Pro-L-Phe-L-Arg-7-amido-4-methylcoumarin + H2O -> L-Pro-L-Phe-L-Arg + 7-amino-4-methylcoumarin (best substrate); trypsin-like specificity with strong preference for Arg over Lys in P1-position. No substrate: plasminogen; single-chain tissue-type plasminogen activator + H2O -> two-chain tissue-type plasminogen activator (specific cleavage of Arg275-Ile276 bond); t-butyloxycarbonyl-L-Leu-L-Lys-L-Arg-7-amido-4-methylcoumarin + H2O -> t-butyloxycarbonyl-L-Leu-L-Lys-L-Arg + 7-amino-4-methylcoumarin; t-butyloxycarbonyl-L-Phe-L-Ser-L-Arg-7-amido-4-methylcoumarin + H2O -> t-butyloxycarbonyl-L-Phe-L-Ser-L-Arg + 7-amino-4-methylcoumarin; t-butyloxycarbonyl-L-Val-L-Leu-L-Lys-7-amido-4-methylcoumarin + H2O -> t-butyloxycarbonyl-L-Val-L-Leu-L-Lys + 7-amino-4-methylcoumarin; t-butyloxycarbonyl-L-Val-L-Pro-L-Arg-7-amido-4-methylcoumarin + H2O -> t-butyloxycarbonyl-L-Val-L-Pro-L-Arg + 7-amino-4-methylcoumarin
Inhibitors (-): antipain (0.2 mM, 100% inhibition); Aprotinin (0.01 mg/ml, 98% inhibition); benzamidine (0.2 mM, 18% inhibition); diisopropyl fluorophosphate (2 mM, 100% inhibition); leupeptin (0.2 mM, 95% inhibition); not inhibitory: Nalpha-p-tosyl-L-phenylalanine chloromethyl ketone, pepstatin, o-phenynthroline, E-64
KM: 0.07 mM for L-Pro-L-Phe-L-Arg-7-amido-4-methylcoumarin (37°C, pH 8.0); 0.07 mM for benzyloxycarbonyl-L-Val-L-Val-L-Arg-7-amido-4-methylcoumarin (37°C, pH 8.0); 0.07 mM for t-butyloxycarbonyl-L-Val-L-Pro-L-Arg-7-amido-4-methylcoumarin (37°C, pH 8.0); 0.07 mM for t-butyloxycarbonyl-L-Phe-L-Ser-L-Arg-7-amido-4-methylcoumarin (37°C, pH 8.0); 0.1 mM for t-butyloxycarbonyl-L-Leu-L-Lys-L-Arg-7-amido-4-methylcoumarin (37°C, pH 8.0); 0.1 mM for t-butyloxycarbonyl-L-Val-L-Leu-L-Lys-7-amido-4-methylcoumarin (37°C, pH 8.0)
kcat: 40 s-1 for t-butyloxycarbonyl-L-Phe-L-Ser-L-Arg-7-amido-4-methylcoumarin (37°C, pH 8.0); 48 s-1 for t-butyloxycarbonyl-L-Val-L-Leu-L-Lys-7-amido-4-methylcoumarin (37°C, pH 8.0); 65 s-1 for t-butyloxycarbonyl-L-Leu-L-Lys-L-Arg-7-amido-4-methylcoumarin (37°C, pH 8.0); 98 s-1 for t-butyloxycarbonyl-L-Val-L-Pro-L-Arg-7-amido-4-methylcoumarin (37°C, pH 8.0); 140 s-1 for benzyloxycarbonyl-L-Val-L-Val-L-Arg-7-amido-4-methylcoumarin (37°C, pH 8.0); 180 s-1 for L-Pro-L-Phe-L-Arg-7-amido-4-methylcoumarin (37°C, pH 8.0)
Subunits: x * 31500, SDS-PAGE of active recombinant enzyme
Molecular weight: 31500 Da (x * 31500, SDS-PAGE of active recombinant enzyme)
pH optimum: 8.5
Storage: -20°C, active recombinant enzyme, stable for at least two months

Nakamura, Y.; Tamura, H.; Horinouchi, K.; Shiosaka, S. Role of neuropsin in formation and maturation of Schaffer-collateral L1cam-immunoreactive synaptic boutons (2006), J. Cell Sci., 119, 1341-1349.
Organisms: Mus musculus
Natural substrates and products: enzyme is involved in the synaptogenesis/maturation of orphan and small synaptic boutons in the Schaffer-collateral pathway
Variants: enzyme-deficient mouse, number of L1-immunoreactive boutons is markedly higher than in wild-type, their number reverts to wild-type level upon microinjection of enzyme. L1-immunoreactive boutons are hypertrophied in the mutant
Names used: neuropsin

Tamura, H.; Ishikawa, Y.; Hino, N.; Maeda, M.; Yoshida, S.; Kaku, S.; Shiosaka, S. Neuropsin is essential for early processes of memory acquisition and Schaffer collateral long-term potentiation in adult mouse hippocampus in vivo (2006), J. Physiol., 570, 541-551.
Organisms: Mus musculus
Natural substrates and products: enzyme is necessary for establishment of long-term potentiation and has a significant role in memory acquisition
Source tissue: hippocampus
Variants: enzyme knock-out mice are significantly impaired in the Morris water maze and Y-mazes and fail to exhibit early phase long-term potentiation by a single tetanus. A dose of recombinant enzyme alone, without tetanic stimulation, elicits either long-lasting potentiation or depression, depending on the dose, by increase of phosphorylation at different sites on the GluR1 subunit of the AMPA receptor

Li, Y.; Qian, Y.P.; Yu, X.J.; Wang, Y.Q.; Dong, D.G.; Sun, W.; Ma, R.M.; Su, B. Recent origin of a hominoid-specific splice form of neuropsin, a gene involved in learning and memory (2004), Mol. Biol. Evol., 21, 2111-2115.
Organisms: Homo sapiens
Protein: KLK8 (O60259) (type II splice form, expressed in hominoids but not in lesser apes or Old World monkeys)
Source tissue: brain (frontal lobe of adult brain)